EC 4.1.2.2: ketotetrose-phosphate aldolase (BRENDA)
Reaction: erythrulose 1-phosphate = glycerone phosphate + formaldehyde
Class: Lyases > Carbon-carbon lyases > Aldehyde-lyases
Synonyms: aldolase, ketotetrose phosphate, Erythrose-1-phosphate synthase, Erythrulose-1-phosphate synthase, Phosphoketotetrose aldolase

Protein:
- Acidipropionibacterium acidipropionici, Rattus norvegicus [Wawszkiewicz 1968, Charalampous 1953]

Substrates and products:
- Glycerone phosphate + formaldehyde -> Erythrulose 1-phosphate; Rattus norvegicus [Charalampous 1953]
- Glycerone phosphate + formaldehyde -> Erythrulose 1-phosphate (r); Acidipropionibacterium acidipropionici [Wawszkiewicz 1968]

Source tissue:
- liver; Rattus norvegicus [Charalampous 1953]

References:
[Wawszkiewicz 1968] Wawszkiewicz, E.J. Erythritol metabolism by Propionibacterium pentosaceum. The role of L-erythrose 1-phosphate (1968), Biochemistry, 7, 683-687.
[Charalampous 1953] Charalampous, F.C.; Mueller, G.C. Synthesis of erythrulose phosphate by a soluble enzyme from rat liver (1953), J. Biol. Chem., 201, 161-173.